OmrB regulon
Escherichia coli K-12 MG1655, RegulonDB 14.5

Encoded by: omrB
Also called: RygB; PAIR2b; T59; OmrB
Regulator type: small RNA
Targets: 12 genes (0 activated, 12 repressed, 0 both)
Sequences: binding site in capitals, flanks in lower case

Regulated transcription units and genes:
- csgDEFG: csgD, DNA-binding transcriptional dual regulator CsgD; csgE, curli assembly component CsgE; csgF, curli assembly component CsgF; csgG, curli secretion channel
    repressor, site gcagtgcaacATCTGTCAGTACTTCTGGtgcttctatt at -69.5 from the first gene; strong evidence (inferred from direct assay; site mutation). PMID 20407422
- flhDC: flhD, DNA-binding transcriptional dual regulator FlhD; flhC, DNA-binding transcriptional dual regulator FlhC
    repressor, site ggcgacatcaCGGGGTGCGGTGAAACCGCATAAAAATAAAGTTGGTTATTCTGGGtgggaataat at -31.0 from the first gene; strong evidence (site mutation; inferred from mutant phenotype). PMID 22925049
- ompR: ompR, DNA-binding transcriptional dual regulator OmpR
    repressor, site cgcttacaaaTTGTTGCGAACCTTTGGGagtacaaaca at -19.5 from the first gene; strong evidence (inferred from expression pattern; site mutation). PMID 18953042
- fepA: fepA, ferric enterobactin outer membrane transporter
    repressor, site ttcattccctGGCCTTGTTGGTCAATCTGGGgatttatggg at 33.0 from the first gene; strong evidence (inferred from expression pattern; site mutation). PMID 18953042, 28918899
- ydaM: dgcM, diguanylate cyclase DgcM
    repressor, site cgcacaacttCAATACCCTGGacttactcac at 22.0 from the first gene; strong evidence (site mutation). PMID 30833291
- flgM: flgM, anti-sigma factor for FliA (σ28)
    repressor, site ataaaccatgAGTATTGATCGCACTTCGCCTCTGaagcctgtaa at 14.5 from the first gene; strong evidence (inferred from direct assay; site mutation; inferred from physical interaction). PMID 32133913
- cirA: cirA, ferric catecholate outer membrane transporter CirA
    repressor, site cgataacccaTTTTATTTTCGTAGTTACCTCATGGagatatggaa at -22.0 from the first gene; strong evidence (site mutation). PMID 18953042
- ompT: ompT, DLP12 prophage; omptin family outer membrane protease OmpT
    repressor, site acgattgaatGGAGAACTTTTATGCGGGCGAAACTTCTGGGaatagtcctg at 4.0 from the first gene; strong evidence (site mutation). PMID 18953042
